Curated chemical-gene interactions, Comparative Toxicogenomics Database
Organism: Homo sapiens

Effects on cell and tissue processes:
- [Rifampin results in increased xenobiotic metabolic process] which results in increased metabolism of the compound, in Liver, Cell Line, Tumor (PMID 35597399)
- the compound affects xenobiotic metabolic process (PMID 25745819)

Compound: rufinamide (MeSH C079703)
